DE miRNA/mRNA interaction network constructed and visualized using Cytoscape software
Small RNA Sequencing Reveals Differentially Expressed miRNAs in Necrotizing Enterocolitis in Rats. Ren-qiang Yu, et al. Biomed Res Int. 2020;2020:5150869. PMC7484684, Figure 5

The DE miRNA/mRNA interaction network constructed and visualized using Cytoscape software. Integrated miRNA/mRNA/pathway analysis of potential target mRNAs associated with the upregulated miRNA, rno-miR-27a-5p, and the downregulated miRNA, rno-miR-187-3p. The predicted target mRNAs of these two miRNAs were found to be enriched in the Wnt signaling pathway. p < 0.01. The triangle represents the DE miRNAs. The oval represents the target mRNAs. The rectangle represents the Wnt signaling pathway.

Candidate Homo sapiens genes, from OCR of the figure and alias matching: COQ2, SPPL3, TRIM31, MYO1D, AEBP2, SMAD7, PRKCB, SLC22A3, PPARD, KRTAP7-1, MIPOL1, LRTM2, LRP6, ADD1, SLC7A6OS, PRKCA, SFRP1, LRFN2, SDC3, SLAMF7, HIPK2, STRN3, ST6GALNAC6, CPNE2, CFTR, RBKS, N4BP1, MEGF9, TANC2, KIFC2, SMAP2, CHI3L1, MFAP3L, RAB22A
